GNG10 (Homo sapiens): relations recorded in Comparative Toxicogenomics Database
Gene-to-gene relations here were derived automatically, often by joining two papers through a shared chemical. They need not mean that one gene acts on the other.

GNG10 has its expression controlled by NOG [PMID 27188386].
GNG10 has its state changed by AQP7 [PMID 11972053, 32406909]; AQP9 [PMID 11972053, 19341753, 32406909]; AS3MT [PMID 28537708, 32406909]; CTSL [PMID 23968587, 32406909]; GSTO1 [PMID 16930657, 32406909]; PNP [PMID 12928150, 19248796, 32406909]; SLCO1B1 [PMID 16479312, 32406909].
GNG10 is affected by 2-palmitoylglycerol [PMID 37199045]; CGP 52608 [PMID 28238834]; Gold [PMID 25523186]; Nicotine [PMID 16949557]; aflatoxin B1 [PMID 27153756]; arsenite(3-) [PMID 32406909]; cannabidiol [PMID 27932991]; cobalt dichloride [PMID 19376846]; copper(II) sulfate [PMID 19549813]; dorsomorphin [PMID 27188386]; doxorubicin [PMID 29803840]; glycidyl methacrylate [PMID 36641056]; isobutanol [PMID 29432896]; methylmercury chloride [PMID 28001369]; ozone [PMID 35430440]; sodium arsenite [PMID 34032870]; sunitinib [PMID 31533062]; trichostatin A [PMID 26272509, 27188386]; valproic acid [PMID 29154799]; zoledronic acid [PMID 28871336].
GNG10 is in a complex with G3BP1; RORA.